Ortholog: uncharacterized protein
KEGG ortholog K09923

[Functional classification]
* KEGG Orthology (KO) > Not Included in Pathway or Brite > Poorly characterized > Function unknown

[Genes in model organisms]
* Escherichia coli K-12 MG1655: yggL
* Pseudomonas aeruginosa PAO1: PA1842, PA3046

[Cross-references]
* COG: COG3171
